Sulfur metabolism in Acinetobacter baumannii ATCC 17978
Subsystem of iACB23LX: Novel high-quality model of A. baumannii ATCC 17978 (BioModels MODEL2309120001), a genome-scale metabolic model of Acinetobacter baumannii ATCC 17978. It holds 10 reactions and 19 genes.

reaction | equation | compartment | EC | gene rule | PMID
CYANST: Cyanide sulfurtransferase | Hydrogen cyanide + Thiosulfate -> 2 H+ + Sulfite + Thiocyanate | cytosol | 2.8.1.1 | YP_001083585.1 or YP_001084438.1 or YP_001086370.1 | -
SULR: Sulfite reductase (NADPH2) | 4 H+ + 3 NADPH + Sulfite -> 3 H2O + Hydrogen sulfide + 3 NADP+ | cytosol | 1.8.1.2 | YP_001085812.1 or YP_001085854.1 | -
CYSS: Cysteine synthase | O-Acetyl-L-serine + Hydrogen sulfide -> Acetate + L-Cysteine | cytosol | 2.5.1.47, 2.5.1.65 | YP_001083260.1 or YP_001083630.1 | -
SHSL2: O succinylhomoserine lyase  H2S | Hydrogen sulfide + O-Succinyl-L-homoserine <-> L-Homocysteine + Succinate | cytosol | 2.5.1.-, 2.5.1.48 | YP_001084712.1 | -
FDMO2: FMNH2-dependent monooxygenase (methanesulfonate) | Reduced FMN + Methanesulfonate + O2 + H+ -> Formaldehyde + FMN C17H19N4O9P + H2O + Sulfite | cytosol | 1.14.14.34, 1.14.14.5 | YP_001083125.1 | -
SADT: Sulfate adenylyltransferase | ATP + H+ + Sulfate -> Adenosine 5'-phosphosulfate + Diphosphate | cytosol | 2.7.7.4 | YP_001084034.1 and YP_001084035.1 | -
ADSK: Adenylyl-sulfate kinase | Adenosine 5'-phosphosulfate + ATP -> ADP + H+ + 3'-Phosphoadenylyl sulfate | cytosol | 2.7.1.25 | YP_001084035.1 | -
PAPSR: Phosphoadenylyl-sulfate reductase (thioredoxin) | 3'-Phosphoadenylyl sulfate + Reduced thioredoxin -> 2 H+ + Adenosine 3',5'-bisphosphate + Sulfite + Oxidized thioredoxin | cytosol | 1.8.4.8 | YP_001083657.1 or YP_001085789.1 or YP_001085955.1 or YP_001085956.1 | -
SERAT: Serine O-acetyltransferase | Acetyl-CoA + L-Serine <-> O-Acetyl-L-serine + CoA | cytosol | 2.3.1.30 | YP_001083151.1 or YP_001084437.1 or YP_001084493.1 | -
TAUDO: Taurine dioxygenase | 2-Oxoglutarate + O2 + Taurine -> Aminoacetaldehyde + CO2 + H+ + Sulfite + Succinate | cytosol | 1.14.11.17 | YP_001084475.1 | -

Genes: YP_001084035.1, YP_001083585.1, YP_001084438.1, YP_001086370.1, YP_001083260.1, YP_001083630.1, YP_001083125.1, YP_001083657.1, YP_001085789.1, YP_001085955.1, YP_001085956.1, YP_001084034.1, YP_001083151.1, YP_001084437.1, YP_001084493.1, YP_001084712.1, YP_001085812.1, YP_001085854.1, YP_001084475.1